Canonical Wnt pathway signaling
Wnt signaling pathways in biology and disease: mechanisms and therapeutic advances. Chen Xue, et al. Signal Transduct Target Ther. 2025;10(NA). PMC11968978, F1

Canonical Wnt pathway signaling. Canonical Wnt pathway signaling operates in two distinct states: activation and inactivation. In the inactive state, the pathway is primarily governed by the destruction complex. Activation of the pathway necessitates the binding of Wnt ligands to their receptors. LRP lipoprotein receptor-related protein, Dvl/Dsh disheveled, GSK3β glycogen synthase kinase 3β, CK1α casein kinase 1α, APC adenomatous polyposis coli, PP2A protein phosphatase 2 A, β-TrCP β-transduction repeat-containing E3 ubiquitin-protein ligase, TCF/LEF T cell factor/lymphoid enhancer factor, TNKS Tankyrases, CBP cyclic AMP response element-binding protein, VEGF vascular endothelial growth factor, EGFR epidermal growth factor receptor, SOX sex-determining region Y-box. Image created with BioRender (https://biorender.com/)

Candidate Homo sapiens genes, from OCR of the figure and alias matching: ZNF3, RNF43, LRP5, LRP6, CTNNB1, APC, TNKS, MYC, EGFR, SOX2
